# SAM regulon

Organism: Clostridium kluyveri DSM 555
Source: RegPrecise 3
Regulator type: RNA regulatory element
Size: 42 genes in 18 operons
Method: comparative genomics reconstruction; positions are relative to the first gene's start codon

Regulated operons:
- metY. Element: CTTCTTATCCAGAGA... at -268 (score 97). Genes: metY (CKL_0975): O-acetylhomoserine sulfhydrylase (EC 2.5.1.49) / O-succinylhomoserine sulfhydrylase (EC 2.5.1.48).
- metK. Element: GCTCTTATCAAGAGA... at -175 (score 99). Genes: metK (CKL_3674): S-adenosylmethionine synthetase (EC 2.5.1.6).
- metK. Element: TTTCTTATCAAGAGA... at -256 (score 96.3). Genes: metK (CKL_1633): S-adenosylmethionine synthetase (EC 2.5.1.6).
- metN3-metP3-metQ3. Element: ACTTATTAAGAGAGG... at -307 (score 85.8). Genes: metN3 (CKL_0822): Methionine ABC transporter ATP-binding protein; metP3 (CKL_0823): Methionine ABC transporter permease protein; metQ3 (CKL_0824): Methionine ABC transporter substrate-binding protein.
- CKL_2782-nifD-nifD. Element: ATTCTTATCAAGAGA... at -330 (score 71.5). Genes: CKL_2782: hypothetical protein; nifD (CKL_2781): Nitrogenase (molybdenum-iron) alpha chain (EC 1.18.6.1); nifD (CKL_2780): Nitrogenase (molybdenum-iron) alpha chain (EC 1.18.6.1).
- nifB-tauC-tauA-tauB-tauC1-tauC-nifD-nifD-nifK. Element: TCTTATCAAGAGAGG... at -276 (score 95.2). Genes: nifB (CKL_1036): Nitrogenase FeMo-cofactor synthesis FeS core scaffold and assembly protein NifB; tauC (CKL_1037): ABC-type nitrate/sulfonate/bicarbonate transport system, permease component; tauA (CKL_1038): Alkanesulfonates-binding protein; tauB (CKL_1039): Taurine transport ATP-binding protein TauB; tauC1 (CKL_1040): ABC-type nitrate/sulfonate/bicarbonate transport system, permease component; tauC (CKL_1041): ABC-type nitrate/sulfonate/bicarbonate transport system, permease component; nifD (CKL_1042): Nitrogenase (molybdenum-iron) alpha chain (EC 1.18.6.1); nifD (CKL_1043): Nitrogenase (molybdenum-iron) alpha chain (EC 1.18.6.1); nifK (CKL_1044): Nitrogenase molybdenum-iron protein beta chain (EC 1.18.6.1).
- nifH-nifD-nifK. Element: TCTTATCAAGAGAGG... at -310 (score 97.6). Genes: nifH (CKL_1033): Nitrogenase (molybdenum-iron) reductase and maturation protein NifH; nifD (CKL_1034): Nitrogenase (molybdenum-iron) alpha chain (EC 1.18.6.1); nifK (CKL_1035): Nitrogenase molybdenum-iron protein beta chain (EC 1.18.6.1).
- CKL_1307. Element: CTTCTTATCCAGAGT... at -244 (score 100.2). Genes: CKL_1307: hypothetical protein.
- sbpA-cysT-cysW-cysA-cysC-aprA-CKL_1797-cysH-cysN. Element: CTTCTTATCAAGAGA... at -388 (score 101.2). Genes: sbpA (CKL_1803): Sulfate-binding protein Sbp; cysT (CKL_1802): Sulfate transport system permease protein CysT; cysW (CKL_1801): Sulfate transport system permease protein CysW; cysA (CKL_1800): Sulfate/thiosulfate import ATP-binding protein cysA (EC 3.6.3.25); cysC (CKL_1799): Adenylylsulfate kinase (EC 2.7.1.25); aprA (CKL_1798): Adenylylsulfate reductase alpha-subunit (EC 1.8.99.2); CKL_1797: Adenylylsulfate reductase beta-subunit (EC 1.8.99.2); cysH (CKL_1796): Sulfate adenylyltransferase subunit 2 (EC 2.7.7.4); cysN (CKL_1795): Sulfate adenylyltransferase subunit 1 (EC 2.7.7.4) / Adenylylsulfate kinase (EC 2.7.1.25).
- nifB-cysK. Element: TCTTATCAAGAGCGG... at -415 (score 91). Genes: nifB (CKL_0525): Nitrogenase FeMo-cofactor scaffold and assembly protein NifN / Nitrogenase FeMo-cofactor synthesis FeS core scaffold and assembly protein NifB; cysK (CKL_0526): Cysteine synthase (EC 2.5.1.47).
- CD2172. Element: GTTCTTATCAAGAGA... at -223 (score 93.3). Genes: CD2172 (CKL_3054): Amino acid ABC transporter, ATP-binding protein.
- tlpB. Element: GCTCTTATCACGAGA... at -186 (score 95.3). Genes: tlpB (CKL_1794): Methyl-accepting chemotaxis protein tlpB.
- CKL_0827. Element: CCTTATCAAGAGAAA... at -185 (score 89.3). Genes: CKL_0827: hypothetical protein.
- metA. Element: TCTTATCAAGAGCGG... at -249 (score 92.4). Genes: metA (CKL_1631): Homoserine O-succinyltransferase (EC 2.3.1.46).
- metY. Element: TTTCTTATCAAGAGT... at -306 (score 92.5). Genes: metY (CKL_2180): O-acetylhomoserine sulfhydrylase (EC 2.5.1.49) / O-succinylhomoserine sulfhydrylase (EC 2.5.1.48).
- COG2606. Element: ATTCTTATTTTGAGA... at -207 (score 88.6). Genes: COG2606 (CKL_3334): YbaK family protein.
- metN-metP. Element: ACTTATCAAGAGAGG... at -184 (score 85.3). Genes: metN (CKL_0665): Methionine ABC transporter ATP-binding protein; metP (CKL_0666): Methionine ABC transporter permease protein.
- metQ. Element: AGCTTTATCAAGAGC... at -184 (score 85.9). Genes: metQ (CKL_2913): Methionine ABC transporter substrate-binding protein.

Biological process: Methionine biosynthesis
Effector: S-adenosylmethionine
Regulator family: RF00162
Regulog: SAM - Clostridiaceae
